Reaction: 4-hydroxytolbutamide [side 1] = 4-hydroxytolbutamide [side 2]
Mass and charge balanced. Transport between compartments.

The same reaction in each source database:
- BiGG: 4mtolbutamide c [cytosol] = 4mtolbutamide c [extracellular]
- BiGG: 4mtolbutamide c [model boundary] = 4mtolbutamide c [extracellular]
- VMH: 4 hydroxy tolbutamide [extracellular] => 4 hydroxy tolbutamide [cytosol]

Names: Xenobiotic transport; 4 hydroxy tolbutamide exchange

Source identifiers: BiGG 4MTOLBUTAMIDEte, BiGG EX_4mtolbutamide_e, VMH 4MTOLBUTAMIDEte
MetaNetX MNXR95037
